MNXR174320: poly(mannuronide) mannuronohydrolase

Reaction: D-mannopyranuronic acid (MNXM1105766) = Polymannuronates (MNXM740188) + H2O (WATER)
Not balanced or not checked.
Compounds:
- D-mannopyranuronic acid (MNXM1105766; chebi:79047), C6H10O7, charge 0, SMILES O=C(O)[C@H]1OC(O)[C@@H](O)[C@@H](O)[C@@H]1O
- Polymannuronates (MNXM740188; seedM:cpd27897), C24H28O25*2, charge -4, SMILES [*]O[C@@H]1O[C@H](C(=O)[O-])[C@@H](O[C@@H]2O[C@H](C(=O)[O-])[C@@H](O[C@@H]3O[C@H](C(=O)[O-])[C@@H](O[C@@H]4O[C@H](C(=O)[O-])[C@@H](O[*])[C@H](O)[C@@H]4O)[C@H](O)[C@@H]3O)[C@H](O)[C@@H]2O)[C@H](O)[C@@H]1O
- H2O (WATER; mnx:WATER), H2O, charge 0, SMILES [H]O[H]
EC numbers: 3.2.1.121 (polymannuronate hydrolase)

The same reaction in each source database:
- ModelSEED rxn17906 (poly(mannuronide) mannuronohydrolase; 3.2.1.121-RXN.c; polymannuronate hydrolase; polymannuronic acid polymerase): H2O + Polymannuronates = D-Mannuronate
